# L-Idose
KEGG compound C21050
Also called: L-Idopyranose

Properties
  Formula: C6H12O6
  Exact mass: 180.0634
  Mol weight: 180.16

Cross-references
  PubChem: 254816275
  PDB-CCD: 4N2[PDBj] Z0F[PDBj]
